Relations of Homo sapiens EBNA1BP2 in Comparative Toxicogenomics Database, through Pathway Commons
This database curates links between chemicals and genes. Its gene-to-gene pairs are inferred by rule, often only because both genes are linked to the same chemical, so the cited papers may not show a direct effect.

EBNA1BP2 has its expression controlled by FGF2 [PMID 37664457]; NOG [PMID 27188386].
EBNA1BP2 is affected by 2-amino-14,16-dimethyloctadecan-3-ol [PMID 32044396]; CGP 52608 [PMID 28238834]; Cuprizon [PMID 34122009]; Lactic Acid [PMID 30851411]; Resveratrol [PMID 23557933]; aflatoxin B1 [PMID 27153756]; all-trans-retinoic acid [PMID 16054129, 23724009]; antimycin A [PMID 33512557]; atrazine [PMID 22378314]; benzatropine [PMID 34122009]; bisphenol A [PMID 29275510, 33296240, 37567409]; chloropicrin [PMID 26352163]; cisplatin [PMID 27594783]; cobalt dichloride [PMID 19320972, 19376846]; cyclosporin A [PMID 20106945, 22147139, 27989131]; deguelin [PMID 33512557]; dorsomorphin [PMID 27188386]; doxorubicin [PMID 29803840]; ethyl methanesulfonate [PMID 23649840]; hydrogen peroxide [PMID 20044591]; ivermectin [PMID 32959892]; menadione [PMID 20044591]; methyl methanesulfonate [PMID 23649840]; nickel atom [PMID 25583101]; piroxicam [PMID 21858171].
EBNA1BP2 is affected by ribonucleotide; silicon dioxide [PMID 25895662]; valproic acid [PMID 23179753, 25192806, 25979313, 26272509, 27188386, 28001369].
EBNA1BP2 is in a complex with RORA.